Reaction class: C1c-C4a:C8y-*:C1c+O1a-C1c+O4a
KEGG reaction class RC00700 (atom-type changes at the reaction centre, the different atoms and the matched atoms)

## Substrate-product pairs
D-Glyceraldehyde 3-phosphate / Indoleglycerol phosphate

## Reactions
Indoleglycerol phosphate <=> Indole + D-Glyceraldehyde 3-phosphate (R02340)
L-Serine + Indoleglycerol phosphate <=> L-Tryptophan + D-Glyceraldehyde 3-phosphate + H2O (R02722)
Geranylgeranyl diphosphate + Indoleglycerol phosphate <=> 3-Geranylgeranylindole + D-Glyceraldehyde 3-phosphate + Diphosphate (R10349)

## Orthologs
tryptophan synthase [EC:4.2.1.20] (K01694)
tryptophan synthase alpha chain [EC:4.2.1.20] (K01695)
tryptophan synthase beta chain [EC:4.2.1.20] (K01696)
tryptophan synthase beta chain [EC:4.2.1.20] (K06001)
indole-3-glycerol-phosphate lyase [EC:4.1.2.8] (K13222)
geranylgeranyldiphosphate transferase (K18385)
